CABIN1: innate immunity interactions
Curated in InnateDB. Organism: Homo sapiens.

- CABIN1 interacts with BCL6 (physical association). chromatin immunoprecipitation assay, B cell, ascites, PMID 23974956
- MEF2B interacts with CABIN1 (physical association). affinity chromatography technology, PMID 10531067; coimmunoprecipitation, epithelial cell, embryonic kidney cell line, PMID 23974956; affinity chromatography technology, PMID 23974956